Organism: Homo sapiens

Regulation collected from pathway and interaction resources:
Transcription factors without a cited paper, each represses transcription of [this gene product]: CTCF [ENCODE-proximal, ORegAnno, PAZAR, DoRothEA confidence A]

Intercellular roles and location: ecm, secreted

Target: PRNT
Identifier: Q86SH4
Protein name: Putative testis-specific prion protein